Reaction: Extracellular lipopolysaccharide group O:63 with a short O antigen polysaccharide (MNXM1092185) [side 1] = Extracellular lipopolysaccharide group O:63 with a short O antigen polysaccharide (MNXM1092185) [side 2]
Mass and charge balanced. Transport between compartments.
Compounds:
- Extracellular lipopolysaccharide group O:63 with a short O antigen polysaccharide (MNXM1092185; biggM:LPS63_ST)

The same reaction in each source database:
- BiGG: Extracellular lipopolysaccharide group O:63 with a short O antigen polysaccharide [model boundary] = Extracellular lipopolysaccharide group O:63 with a short O antigen polysaccharide [extracellular]
- BiGG: Extracellular lipopolysaccharide group O:63 with a short O antigen polysaccharide [extracellular] = Extracellular lipopolysaccharide group O:63 with a short O antigen polysaccharide [periplasm]

Names: Lipopolysaccharide with a short O-antigenconsisting of 15 repeat unitsgroup O:63 export; Lipopolysaccharide with a short O-antigen consisting of 15 repeat units group O:63 lpt translocase via ATP binding cassette

Source identifiers: BiGG EX_LPS63_ST_e, BiGG LPS63TST
MetaNetX MNXR156565
